Gene set: LEE_COLD-TRANSIENTLY_UP
Species: Arabidopsis thaliana
Database: PlantGSEA
Description: Up-regulated (ETU) Gene List-Cold Early Transiently . (Table S 3 PubmedID:16214899)

To understand the gene network controlling tolerance to cold stress, we performed an Arabidopsis thaliana genome transcript expression profile using Affymetrix GeneChips that contain 24,000 genes. We statistically determined 939 cold-regulated genes with 655 upregulated and 284 downregulated. A large number of early cold-responsive genes encode transcription factors that likely control late-responsive genes, suggesting a multitude of transcriptional cascades. In addition, many genes involved in chromatin level and posttranscriptional regulation were also cold regulated, suggesting their involvement in cold-responsive gene regulation. A number of genes important for the biosynthesis or signaling of plant hormones, such as abscisic acid, gibberellic acid, and auxin, are regulated by cold stress, which is of potential importance in coordinating cold tolerance with growth and development. We compared the cold-responsive transcriptomes of the wild type and inducer of CBF expression 1 (ice1), a mutant defective in an upstream transcription factor required for chilling and freezing tolerance. The transcript levels of many cold-responsive genes were altered in the ice1 mutant not only during cold stress but also before cold treatments. Our study provides a global picture of the Arabidopsis cold-responsive transcriptome and its control by ICE1 and will be valuable for understanding gene regulation under cold stress and the molecular mechanisms of cold tolerance
Authors: Liming Lai and Xijin Ge
Collection: Literature

Genes (73):
ACA1, ADT5, AGP1, AT1G07135, AT1G15010, AT1G18740, AT1G19380, AT1G22570, AT1G56660, AT1G70420, AT1G74450, AT1G76600, AT1G77640, AT2G01300, AT2G27080, AT2G30020, AT2G35290, AT3G02840, AT3G04640, AT3G10930, AT3G17800, AT3G23170, AT3G52800, AT4G24380, AT4G27652,
AT4G29780, AT4G35985, AT5G10695, AT5G11650, AT5G16200, AT5G51190, AT5G63130, ATPMEPCRB, BGLU32, CAF1a, CAMBP25, CBF4, CBL1, CBP60G, CIPK9, CML38, COBL8, CPK28, CRF3, CYP707A3, DIC2, ERF11, ERF6, GATL10, HSF A4A,
IP5PII, LGT8, MAPKKK14, MSS3, MYBR1, MYC2, NUDT21, PBP1, PERK1, PUB23, RAV1, RDUF1, SYP122, SZF1, TCH2, TET8, TIP, WRKY18, WRKY22, WRKY33, WRKY40, WRKY46, XT1
